MNXR176108: RXN-11622.c

Reaction: N-acetyl-beta-D-galactosamine (MNXM2543) + Glycans (MNXM525985) = N-ACETYL-D-GALACTOSALAMINYL-R (MNXM587386) + H2O (WATER)
Not balanced or not checked.
Compounds:
- N-acetyl-beta-D-galactosamine (MNXM2543; chebi:28497), C8H15NO6, charge 0, SMILES CC(=O)N[C@@H]1[C@@H](O)[C@@H](O)[C@@H](CO)O[C@H]1O
- Glycans (MNXM525985; seedM:cpd27181)
- N-ACETYL-D-GALACTOSALAMINYL-R (MNXM587386; seedM:cpd27559), C8H14NO6*, charge 0, SMILES [*]O[C@@H]1O[C@H](CO)[C@H](O)[C@H](O)[C@H]1NC(C)=O
- H2O (WATER; mnx:WATER), H2O, charge 0, SMILES [H]O[H]
EC numbers: 3.2.1.52 (beta-N-acetylhexosaminidase)

The same reaction in each source database:
- ModelSEED rxn21998 (RXN-11622.c): H2O + N-ACETYL-D-GALACTOSALAMINYL-R = N-Acetyl-beta-D-galactosamine + Glycans
- ModelSEED rxn21999 (RXN-11622.l): H2O + N-ACETYL-D-GALACTOSALAMINYL-R = N-Acetyl-beta-D-galactosamine + Glycans
- ModelSEED rxn38348 (RXN-11622.e): H2O + N-ACETYL-D-GALACTOSALAMINYL-R = N-Acetyl-beta-D-galactosamine + Glycans
